Reaction: Glycolate + Acceptor <-> Glyoxylate + Reduced acceptor (SABIO-RK)

Homo sapiens: (S)-2-hydroxy-acid oxidase (EC 1.1.3.15).
  - Glycolate + Acceptor => Glyoxylate + Reduced acceptor; rate law Substrate inhibition; recombinant; pH 7, 30 °C; Ki(Glycolate) 0.046 ± 0.005 M, kcat 15.6 ± 0.2 s^-1, Km(Glycolate) 0.00032 ± 8e-05 M, concentration(Acceptor) 5e-05 M
  - Acceptor + Glycolate => Glyoxylate + Reduced acceptor; rate law Substrate inhibition; recombinant; pH 7, 30 °C; concentration(Glycolate) 0.01 M, kcat 15.6 ± 0.2 s^-1, Km(Acceptor) 3.3e-05 ± 8e-06 M, Ki(Acceptor) 0.078 ± 0.028 M
  - Glycolate + Acceptor => Reduced acceptor + Glyoxylate; rate law Substrate inhibition; recombinant; pH 7, 30 °C; Km(Glycolate) 5.6e-05 ± 3e-06 M, concentration(Acceptor) 5e-05 M, kcat 3.6 ± 0.04 s^-1, Ki(Glycolate) 0.036 ± 0.011 M, kcat/Km(Glycolate) 6.4e+04 ± 4000 M^-1 s^-1
  - Glyoxylate + Reduced acceptor => Acceptor + Glycolate; rate law Substrate inhibition; recombinant; pH 7, 30 °C; concentration(Reduced acceptor) 5e-05 M, kcat/Km(Glyoxylate) 240 ± 40 M^-1 s^-1, Km(Glyoxylate) 0.0034 ± 0.0004 M, Ki(Glyoxylate) 0.012 ± 0.002 M, kcat 0.83 ± 0.04 s^-1